1,7-dimethyluric acid (Homo sapiens): relations recorded in Comparative Toxicogenomics Database

1,7-dimethyluric acid is produced from 1,7-dimethylxanthine.